Equation: tRNA(Glu) + L-glutamate + ATP = L-glutamyl-tRNA(Glu) + AMP + diphosphate
Participants:
- tRNA(Glu): GENERIC:9663; reactive part AMP 3'-end residue (CHEBI:78442)
- L-glutamate [L-glutamate(1−)]: CHEBI:29985; formula C5H8NO4, charge -1; SMILES [NH3+][C@@H](CCC(=O)[O-])C(=O)[O-]
- ATP [ATP(4−)]: CHEBI:30616; formula C10H12N5O13P3, charge -4; SMILES Nc1ncnc2c1ncn2[C@@H]1O[C@H](COP(=O)([O-])OP(=O)([O-])OP(=O)([O-])[O-])[C@@H](O)[C@H]1O
- L-glutamyl-tRNA(Glu): GENERIC:9680; reactive part 3'-(L-glutamate)adenylyl group (CHEBI:78520)
- AMP [adenosine 5'-monophosphate(2−)]: CHEBI:456215; formula C10H12N5O7P, charge -2; SMILES Nc1ncnc2c1ncn2[C@@H]1O[C@H](COP(=O)([O-])[O-])[C@@H](O)[C@H]1O
- diphosphate [diphosphate(3−)]: CHEBI:33019; formula HO7P2, charge -3; SMILES O=P([O-])([O-])OP(=O)([O-])O
Reaction SMILES (left to right): *P(=O)([O-])OC[C@H]1O[C@@H](N2C=NC3=C(N)N=CN=C32)[C@H](O)[C@@H]1O.[NH3+][C@@H](CCC(=O)[O-])C(=O)[O-].NC1=NC=NC2=C1N=CN2[C@@H]1O[C@H](COP(=O)([O-])OP(=O)([O-])OP(=O)([O-])[O-])[C@@H](O)[C@H]1O>>*P(=O)([O-])OC[C@H]1O[C@@H](N2C=NC3=C2N=CN=C3N)[C@H](O)[C@@H]1OC(=O)[C@@H]([NH3+])CCC(=O)[O-].NC1=NC=NC2=C1N=CN2[C@@H]1O[C@H](COP(=O)([O-])[O-])[C@@H](O)[C@H]1O.O=P([O-])([O-])OP(=O)([O-])O
Status: approved, chemically balanced.
Specific form of: tRNA(Glx) + L-glutamate + ATP = L-glutamyl-tRNA(Glx) + AMP + diphosphate (RHEA:18397)

- Escherichia coli O1:K1 / APEC: gltX (A1ADS2; by sequence model)
- Escherichia coli O6:H1 (strain CFT073 / ATCC 700928 / UPEC): gltX (Q8FFC9; by sequence model)
- Escherichia coli O6:K15:H31 (strain 536 / UPEC): gltX (Q0TF64; by sequence model)
- Escherichia coli O9:H4 (strain HS): gltX (A8A2Q2; by sequence model)
- Exiguobacterium artemiae (strain DSM 17290 / CCUG 55495 / CIP 109462 / JCM 13490 / 255-15) (Exiguobacterium sibiricum): gltX (B1YGS7; by sequence model)
- Fervidobacterium nodosum (strain ATCC 35602 / DSM 5306 / Rt17-B1): gltX1 (A7HKV0; by sequence model); gltX2 (A7HL47; by sequence model)
- Finegoldia magna (strain ATCC 29328 / DSM 20472 / WAL 2508) (Peptostreptococcus magnus): gltX (B0S0W2; by sequence model)
- Flavobacterium johnsoniae (strain ATCC 17061 / DSM 2064 / JCM 8514 / BCRC 14874 / CCUG 350202 / NBRC 14942 / NCIMB 11054 / UW101) (Cytophaga johnsonae): gltX (A5FL73; by sequence model)
- Flavobacterium psychrophilum (strain ATCC 49511 / DSM 21280 / CIP 103535 / JIP02/86): gltX (A6H2H7; by sequence model)
- Francisella philomiragia subsp. philomiragia (strain ATCC 25017 / CCUG 19701 / FSC 153 / O#319-036): gltX (B0U106; by sequence model)
- Francisella tularensis subsp. holarctica (strain FTNF002-00 / FTA): gltX (A7N9Q8; by sequence model)
- Francisella tularensis subsp. holarctica (strain LVS): gltX (Q2A5I8; by sequence model)
- Francisella tularensis subsp. holarctica (strain OSU18): gltX (Q0BNU3; by sequence model)
- Francisella tularensis subsp. mediasiatica (strain FSC147): gltX (B2SE01; by sequence model)
- Francisella tularensis subsp. novicida (strain ATCC 15482 / CCUG 33449 / U112): gltX (A0Q4G6; by sequence model)
- Francisella tularensis subsp. tularensis (strain FSC 198): gltX (Q14JD8; by sequence model)
- Francisella tularensis subsp. tularensis (strain SCHU S4 / Schu 4): gltX (Q5NHY6; by sequence model)
- Francisella tularensis subsp. tularensis (strain WY96-3418): gltX (A4IZU9; by sequence model)
- Frankia alni (strain DSM 45986 / CECT 9034 / ACN14a): gltX (Q0RF57; by sequence model)
- Frankia casuarinae (strain DSM 45818 / CECT 9043 / HFP020203 / CcI3): gltX (Q2J816; by sequence model)
- Fusobacterium nucleatum subsp. nucleatum (strain ATCC 25586 / DSM 15643 / BCRC 10681 / CIP 101130 / JCM 8532 / KCTC 2640 / LMG 13131 / VPI 4355): gltX (Q8RDZ8; by sequence model)
- Gallus gallus (Chicken): EARS2 (Q5ZJ66; physiological direction left-to-right; by similarity)
- Geobacillus kaustophilus (strain HTA426): gltX (Q5L431; by sequence model)
- Geobacillus stearothermophilus (Bacillus stearothermophilus): gltX (P22249; by sequence model)
- Geobacillus thermodenitrificans (strain NG80-2): gltX (A4IJG6; by sequence model)
- Geobacter metallireducens (strain ATCC 53774 / DSM 7210 / GS-15): gltX (Q39UV7; by sequence model)
- Geobacter sulfurreducens (strain ATCC 51573 / DSM 12127 / PCA): gltX (Q74DU6; by sequence model)
- Geotalea uraniireducens (strain Rf4) (Geobacter uraniireducens): gltX (A5G3W1; by sequence model)
- Gloeobacter violaceus (strain ATCC 29082 / PCC 7421): gltX (Q7NI06; by sequence model)
- Gluconacetobacter diazotrophicus (strain ATCC 49037 / DSM 5601 / CCUG 37298 / CIP 103539 / LMG 7603 / PAl5): gltX1 (A9GZS1; by sequence model); gltX2 (A9HLD9; by sequence model)
- Gluconobacter oxydans (strain 621H) (Gluconobacter suboxydans): gltX2 (Q5FQ35; by sequence model); gltX1 (Q5FRG7; by sequence model)
- Granulibacter bethesdensis (strain ATCC BAA-1260 / CGDNIH1): gltX2 (Q0BS88; by sequence model); gltX1 (Q0BTZ0; by sequence model)
- Haemophilus ducreyi (strain 35000HP / ATCC 700724): gltX (Q7VNZ3; by sequence model)
- Haemophilus influenzae (strain 86-028NP): gltX (Q4QNR5; by sequence model)
- Haemophilus influenzae (strain ATCC 51907 / DSM 11121 / KW20 / Rd): gltX (P43818; by sequence model)
- Haemophilus influenzae (strain PittEE): gltX (A5UAL5; by sequence model)
- Haemophilus influenzae (strain PittGG): gltX (A5UG92; by sequence model)
- Hahella chejuensis (strain KCTC 2396): gltX (Q2SK84; by sequence model)
- Halalkalibacterium halodurans (strain ATCC BAA-125 / DSM 18197 / FERM 7344 / JCM 9153 / C-125) (Bacillus halodurans): gltX (Q9KGF6; by sequence model)
- Haloarcula marismortui (strain ATCC 43049 / DSM 3752 / JCM 8966 / VKM B-1809) (Halobacterium marismortui): gltX (Q5V5N9; by sequence model)
- Halobacterium salinarum (strain ATCC 29341 / DSM 671 / R1): gltX (B0R4Z6; by sequence model)
- Halobacterium salinarum (strain ATCC 700922 / JCM 11081 / NRC-1) (Halobacterium halobium): gltX (Q9HQI1; by sequence model)
- Haloquadratum walsbyi (strain DSM 16790 / HBSQ001): gltX (Q18GA5; by sequence model)
- Halorhodospira halophila (strain DSM 244 / SL1) (Ectothiorhodospira halophila (strain DSM 244 / SL1)): gltX1 (A1WT90; by sequence model); gltX2 (A1WWI7; by sequence model)
- Helicobacter acinonychis (strain Sheeba): gltX2 (Q17WW9; by sequence model); gltX1 (Q17WZ1; by sequence model)
- Helicobacter hepaticus (strain ATCC 51449 / 3B1): gltX1 (Q7VHN8; by sequence model); gltX2 (Q7VIM2; by sequence model)
- Helicobacter pylori (strain ATCC 700392 / 26695) (Campylobacter pylori): gltX1 (P96551; by sequence model)
- Helicobacter pylori (strain DSM 105292 / G27): gltX1 (B5Z6J9; by sequence model); gltX2 (B5Z716; by sequence model)
- Helicobacter pylori (strain HPAG1): gltX2 (Q1CTM7; by sequence model); gltX1 (Q1CU52; by sequence model)
- Helicobacter pylori (strain J99 / ATCC 700824) (Campylobacter pylori J99): gltX1 (Q9ZLZ7; by sequence model)
- Helicobacter pylori (strain P12): gltX1 (B6JL62; by sequence model); gltX2 (B6JLN1; by sequence model)
- Helicobacter pylori (strain Shi470): gltX1 (B2UST7; by sequence model); gltX2 (B2UTI4; by sequence model)
- Heliobacterium modesticaldum (strain ATCC 51547 / Ice1): gltX (B0TBU3; by sequence model)
- Herminiimonas arsenicoxydans: gltX (A4G3S7; by sequence model)
- Herpetosiphon aurantiacus (strain ATCC 23779 / DSM 785 / 114-95): gltX (A9AXJ1; by sequence model)
- Histophilus somni (strain 129Pt) (Haemophilus somnus): gltX (Q0I297; by sequence model)
- Histophilus somni (strain 2336) (Haemophilus somnus): gltX (B0USJ3; by sequence model)
- Hordeum vulgare (Barley): (Q43768)
- Hydrogenobaculum sp. (strain Y04AAS1): gltX (B4U896; by sequence model)
- Hydrogenovibrio crunogenus (strain DSM 25203 / XCL-2) (Thiomicrospira crunogena): gltX (Q31GB2; by sequence model)
- Hyperthermus butylicus (strain DSM 5456 / JCM 9403 / PLM1-5): gltX (A2BK91; by sequence model)
- Hyphomonas neptunium (strain ATCC 15444): gltX2 (Q0BZ24; by sequence model); gltX1 (Q0C1A6; by sequence model)
- Idiomarina loihiensis (strain ATCC BAA-735 / DSM 15497 / L2-TR): gltX (Q5QX98; by sequence model)
- Ignicoccus hospitalis (strain KIN4/I / DSM 18386 / JCM 14125): gltX (A8ABI5; by sequence model)
- Jannaschia sp. (strain CCS1): gltX2 (Q28L59; by sequence model); gltX1 (Q28RA3; by sequence model)
- Janthinobacterium sp. (strain Marseille) (Minibacterium massiliensis): gltX (A6SX06; by sequence model)
- Kineococcus radiotolerans (strain ATCC BAA-149 / DSM 14245 / SRS30216): gltX (A6W7Q5; by sequence model)
- Klebsiella pneumoniae subsp. pneumoniae (strain ATCC 700721 / MGH 78578): gltX (A6TC43; by sequence model)
- Klebsiella variicola (strain 342) (Klebsiella pneumoniae): gltX (B5XVT8; by sequence model)
- Kocuria rhizophila (strain ATCC 9341 / DSM 348 / NBRC 103217 / DC2201): gltX (B2GFK2; by sequence model)
- Korarchaeum cryptofilum (strain OPF8): gltX (B1L5U2; by sequence model)
- Koribacter versatilis (strain Ellin345): gltX2 (Q1IVB1; by sequence model); gltX1 (Q1IVP4; by sequence model)
- Lachnoclostridium phytofermentans (strain ATCC 700394 / DSM 18823 / ISDg) (Clostridium phytofermentans): gltX (A9KRX7; by sequence model)
- Lacticaseibacillus casei (strain BL23) (Lactobacillus casei): gltX (B3WA39; by sequence model)
- Lacticaseibacillus paracasei (strain ATCC 334 / BCRC 17002 / CCUG 31169 / CIP 107868 / KCTC 3260 / NRRL B-441) (Lactobacillus paracasei): gltX (Q035R5; by sequence model)
- Lactiplantibacillus plantarum (strain ATCC BAA-793 / NCIMB 8826 / WCFS1) (Lactobacillus plantarum): gltX (Q88YY0; by sequence model)
- Lactobacillus acidophilus (strain ATCC 700396 / NCK56 / N2 / NCFM): gltX (Q5FM35; by sequence model)
- Lactobacillus delbrueckii subsp. bulgaricus: gltX (O86083; by sequence model)
- Lactobacillus delbrueckii subsp. bulgaricus (strain ATCC 11842 / DSM 20081 / BCRC 10696 / JCM 1002 / NBRC 13953 / NCIMB 11778 / NCTC 12712 / WDCM 00102 / Lb 14): gltX (Q1G8Y5; by sequence model)
- Lactobacillus delbrueckii subsp. bulgaricus (strain ATCC BAA-365 / Lb-18): gltX (Q048S3; by sequence model)
- Lactobacillus gasseri (strain ATCC 33323 / DSM 20243 / BCRC 14619 / CIP 102991 / JCM 1131 / KCTC 3163 / NCIMB 11718 / NCTC 13722 / AM63): gltX (Q045X9; by sequence model)
- Lactobacillus helveticus (strain DPC 4571): gltX (A8YTD2; by sequence model)
- Lactobacillus johnsonii (strain CNCM I-12250 / La1 / NCC 533): gltX (Q74L27; by sequence model)
- Lactococcus lactis subsp. cremoris (strain MG1363): gltX (A2RNK5; by sequence model)
- Lactococcus lactis subsp. cremoris (strain SK11): gltX (Q02W76; by sequence model)
- Lactococcus lactis subsp. lactis (strain IL1403) (Streptococcus lactis): gltX (Q9CDZ7; by sequence model)
- Latilactobacillus sakei subsp. sakei (strain 23K) (Lactobacillus sakei subsp. sakei): gltX (Q38YY5; by sequence model)
- Lawsonia intracellularis (strain PHE/MN1-00): gltX (Q1MR60; by sequence model)
- Legionella pneumophila (strain Corby): gltX (A5ID69; by sequence model)
- Legionella pneumophila (strain Lens): gltX (Q5WVE0; by sequence model)
- Legionella pneumophila (strain Paris): gltX (Q5X3Z5; by sequence model)
- Legionella pneumophila subsp. pneumophila (strain Philadelphia 1 / ATCC 33152 / DSM 7513): gltX (Q5ZU96; by sequence model)
- Leifsonia xyli subsp. xyli (strain CTCB07): gltX (Q6AEQ1; by sequence model)
- Leptospira biflexa serovar Patoc (strain Patoc 1 / ATCC 23582 / Paris): gltX (B0SKQ2; by sequence model)
- Leptospira biflexa serovar Patoc (strain Patoc 1 / Ames): gltX (B0SCM4; by sequence model)
- Leptospira borgpetersenii serovar Hardjo-bovis (strain JB197): gltX (Q04PF0; by sequence model)
- Leptospira borgpetersenii serovar Hardjo-bovis (strain L550): gltX (Q055X5; by sequence model)
- Leptospira interrogans serogroup Icterohaemorrhagiae serovar Lai (strain 56601): gltX (Q8EYM3; by sequence model)
- Leptospira interrogans serogroup Icterohaemorrhagiae serovar copenhageni (strain Fiocruz L1-130): gltX (Q72M46; by sequence model)
- Leptothrix cholodnii (strain ATCC 51168 / LMG 8142 / SP-6) (Leptothrix discophora (strain SP-6)): gltX (B1XY56; by sequence model)
- Leuconostoc citreum (strain KM20): gltX (B1MWU1; by sequence model)
- Leuconostoc mesenteroides subsp. mesenteroides (strain ATCC 8293 / DSM 20343 / BCRC 11652 / CCM 1803 / JCM 6124 / NCDO 523 / NBRC 100496 / NCIMB 8023 / NCTC 12954 / NRRL B-1118 / 37Y): gltX (Q03ZR1; by sequence model)
- Levilactobacillus brevis (strain ATCC 367 / BCRC 12310 / CIP 105137 / JCM 1170 / LMG 11437 / NCIMB 947 / NCTC 947) (Lactobacillus brevis): gltX2 (Q03SU7; by sequence model); gltX1 (Q03U68; by sequence model)
- Ligilactobacillus salivarius (strain UCC118) (Lactobacillus salivarius): gltX (Q1WSS4; by sequence model)
- Limosilactobacillus fermentum (strain NBRC 3956 / LMG 18251) (Lactobacillus fermentum): gltX (B2GAB3; by sequence model)
- Limosilactobacillus reuteri (strain DSM 20016) (Lactobacillus reuteri): gltX (A5VKT4; by sequence model)
- Limosilactobacillus reuteri subsp. reuteri (strain JCM 1112) (Lactobacillus reuteri): gltX (B2G868; by sequence model)
- Listeria innocua serovar 6a (strain ATCC BAA-680 / CLIP 11262): gltX (Q92F38; by sequence model)
- Listeria monocytogenes serotype 4b (strain F2365): gltX (Q724H5; by sequence model)
- Listeria monocytogenes serovar 1/2a (strain ATCC BAA-679 / EGD-e): gltX (Q8YAB3; by sequence model)
- Listeria welshimeri serovar 6b (strain ATCC 35897 / DSM 20650 / CCUG 15529 / CIP 8149 / NCTC 11857 / SLCC 5334 / V8): gltX (A0AF36; by sequence model)
- Lysinibacillus sphaericus (strain C3-41): gltX (B1HNM5; by sequence model)
- Macaca fascicularis (Crab-eating macaque) (Cynomolgus monkey): EARS2 (Q4R4F1; physiological direction left-to-right; by similarity)
- Magnetococcus marinus (strain ATCC BAA-1437 / JCM 17883 / MC-1): gltX (A0L669; by sequence model)
- Malacoplasma penetrans (strain HF-2) (Mycoplasma penetrans): gltX (Q8EU94; by sequence model)
- Mannheimia succiniciproducens (strain KCTC 0769BP / MBEL55E): gltX (Q65VB3; by sequence model)
- Maricaulis maris (strain MCS10) (Caulobacter maris): gltX2 (Q0APU9; by sequence model); gltX1 (Q0AR08; by sequence model)
- Marinobacter nauticus (strain ATCC 700491 / DSM 11845 / VT8) (Marinobacter aquaeolei): gltX (A1U1V3; by sequence model)
- Marinomonas sp. (strain MWYL1): gltX (A6VZB3; by sequence model)
- Mesomycoplasma hyopneumoniae (strain 232) (Mycoplasma hyopneumoniae): gltX (Q601G1; by sequence model)
- Mesomycoplasma hyopneumoniae (strain 7448) (Mycoplasma hyopneumoniae): gltX (Q4A8M4; by sequence model)
- Mesomycoplasma hyopneumoniae (strain J / ATCC 25934 / NCTC 10110) (Mycoplasma hyopneumoniae): gltX (Q4AAJ3; by sequence model)
- Mesoplasma florum (strain ATCC 33453 / NBRC 100688 / NCTC 11704 / L1) (Acholeplasma florum): gltX (Q6F0G6; by sequence model)
- Mesorhizobium japonicum (strain LMG 29417 / CECT 9101 / MAFF 303099) (Mesorhizobium loti (strain MAFF 303099)): gltX2 (Q98LZ1; by sequence model); gltX1 (Q98MD0; by sequence model)
- Metallosphaera sedula (strain ATCC 51363 / DSM 5348 / JCM 9185 / NBRC 15509 / TH2): gltX (A4YIL8; by sequence model)
- Metamycoplasma arthritidis (strain 158L3-1) (Mycoplasma arthritidis): gltX (B3PN19; by sequence model)
- Methanobrevibacter smithii (strain ATCC 35061 / DSM 861 / OCM 144 / PS): gltX (A5UN79; by sequence model)
- Methanocaldococcus jannaschii (strain ATCC 43067 / DSM 2661 / JAL-1 / JCM 10045 / NBRC 100440) (Methanococcus jannaschii): gltX (Q58772; by sequence model)
- Methanocella arvoryzae (strain DSM 22066 / NBRC 105507 / MRE50): gltX (Q0W8L2; by sequence model)
- Methanococcoides burtonii (strain DSM 6242 / NBRC 107633 / OCM 468 / ACE-M): gltX (Q12TN7; by sequence model)
- Methanococcus aeolicus (strain ATCC BAA-1280 / DSM 17508 / OCM 812 / Nankai-3): gltX (A6UW15; by sequence model)
- Methanococcus maripaludis (strain C5 / ATCC BAA-1333): gltX (A4FXG8; by sequence model)
- Methanococcus maripaludis (strain C6 / ATCC BAA-1332): gltX (A9AAT7; by sequence model)
- Methanococcus maripaludis (strain C7 / ATCC BAA-1331): gltX (A6VFU7; by sequence model)
- Methanococcus maripaludis (strain DSM 14266 / JCM 13030 / NBRC 101832 / S2 / LL): gltX (Q6LYI0; by sequence model)
- Methanococcus vannielii (strain ATCC 35089 / DSM 1224 / JCM 13029 / OCM 148 / SB): gltX (A6UP25; by sequence model)
- Methanocorpusculum labreanum (strain ATCC 43576 / DSM 4855 / Z): gltX (A2SRG2; by sequence model)
- Methanoculleus marisnigri (strain ATCC 35101 / DSM 1498 / JR1): gltX (A3CWJ3; by sequence model)
- Methanopyrus kandleri (strain AV19 / DSM 6324 / JCM 9639 / NBRC 100938): gltX (Q8TXB7; by sequence model)
- Methanoregula boonei (strain DSM 21154 / JCM 14090 / 6A8): gltX (A7IAG1; by sequence model)
- Methanosarcina acetivorans (strain ATCC 35395 / DSM 2834 / JCM 12185 / C2A): gltX (Q8TT52; by sequence model)
- Methanosarcina barkeri (strain Fusaro / DSM 804): gltX (Q46CG5; by sequence model)
- Methanosarcina mazei (strain ATCC BAA-159 / DSM 3647 / Goe1 / Go1 / JCM 11833 / OCM 88) (Methanosarcina frisia): gltX (Q8PW52; by sequence model)
- Methanosphaera stadtmanae (strain ATCC 43021 / DSM 3091 / JCM 11832 / MCB-3): gltX (Q2NFU2; by sequence model)
- Methanospirillum hungatei JF-1 (strain ATCC 27890 / DSM 864 / NBRC 100397 / JF-1): gltX (Q2FTH6; by sequence model)
- Methanothermobacter marburgensis (strain ATCC BAA-927 / DSM 2133 / JCM 14651 / NBRC 100331 / OCM 82 / Marburg) (Methanobacterium thermoautotrophicum): gltX (Q50543; by sequence model)
- Methanothermobacter thermautotrophicus (strain ATCC 29096 / DSM 1053 / JCM 10044 / NBRC 100330 / Delta H) (Methanobacterium thermoautotrophicum): gltX (O26157; by sequence model)
- Methanothrix thermoacetophila (strain DSM 6194 / JCM 14653 / NBRC 101360 / PT) (Methanosaeta thermophila): gltX (A0B966; by sequence model)
- Methylacidiphilum infernorum (isolate V4) (Methylokorus infernorum (strain V4)): gltX (B3DXK4; by sequence model)
- Methylobacillus flagellatus (strain ATCC 51484 / DSM 6875 / VKM B-1610 / KT): gltX (Q1H0X9; by sequence model)
- Methylobacterium radiotolerans (strain ATCC 27329 / DSM 1819 / JCM 2831 / NBRC 15690 / NCIMB 10815 / 0-1): gltX1 (B1LUJ9; by sequence model); gltX2 (B1M0I6; by sequence model)
- Methylobacterium sp. (strain 4-46): gltX2 (B0UL61; by sequence model); gltX1 (B0UQ09; by sequence model)
- Methylococcus capsulatus (strain ATCC 33009 / NCIMB 11132 / Bath): gltX2 (Q609J9; by sequence model); gltX1 (Q60BG7; by sequence model)
- Methylorubrum extorquens (strain PA1) (Methylobacterium extorquens): gltX1 (A9W910; by sequence model); gltX2 (A9W982; by sequence model)
- Methylorubrum populi (strain ATCC BAA-705 / NCIMB 13946 / BJ001) (Methylobacterium populi): gltX1 (B1Z9T1; by sequence model); gltX2 (B1ZAR5; by sequence model)
- Microcystis aeruginosa (strain NIES-843 / IAM M-2473): gltX (B0JY53; by sequence model)
- Moorella thermoacetica (strain ATCC 39073 / JCM 9320): gltX (Q2RJE3; by sequence model)
- Mus musculus (Mouse): Eprs1 (Q8CGC7; physiological direction left-to-right; by similarity); Ears2 (Q9CXJ1; physiological direction left-to-right; by similarity)
- Mycobacterium bovis (strain ATCC BAA-935 / AF2122/97): gltX (P0A637; by sequence model)
- Mycobacterium bovis (strain BCG / Pasteur 1173P2): gltX (A1KMY6; by sequence model)
- Mycobacterium leprae (strain TN): gltX (O33120; by sequence model)
- Mycobacterium marinum (strain ATCC BAA-535 / M): gltX (B2HIH4; by sequence model)
- Mycobacterium sp. (strain JLS): gltX (A3PXR0; by sequence model)
- Mycobacterium sp. (strain KMS): gltX (A1UEA6; by sequence model)
- Mycobacterium sp. (strain MCS): gltX (Q1BAQ6; by sequence model)
- Mycobacterium tuberculosis (strain ATCC 25177 / H37Ra): gltX (A5U703; by sequence model)
- Mycobacterium tuberculosis (strain ATCC 25618 / H37Rv): gltX (P9WFV9; by sequence model)
- Mycobacterium tuberculosis (strain CDC 1551 / Oshkosh): gltX (P9WFV8; by sequence model)
- Mycobacterium ulcerans (strain Agy99): gltX (A0PPY8; by sequence model)
- Mycobacteroides abscessus (strain ATCC 19977 / DSM 44196 / CCUG 20993 / CIP 104536 / JCM 13569 / NCTC 13031 / TMC 1543 / L948) (Mycobacterium abscessus): gltX (B1MDQ5; by sequence model)
- Mycolicibacterium gilvum (strain PYR-GCK) (Mycobacterium gilvum (strain PYR-GCK)): gltX (A4TE16; by sequence model)
- Mycolicibacterium paratuberculosis (strain ATCC BAA-968 / K-10) (Mycobacterium paratuberculosis): gltX (Q73VI4; by sequence model)
- Mycolicibacterium smegmatis (strain ATCC 700084 / mc(2)155) (Mycobacterium smegmatis): gltX (A0QUY7; by sequence model)
- Mycolicibacterium vanbaalenii (strain DSM 7251 / JCM 13017 / BCRC 16820 / KCTC 9966 / NRRL B-24157 / PYR-1) (Mycobacterium vanbaalenii): gltX (A1T6Z8; by sequence model)
- Mycoplasma capricolum subsp. capricolum (strain California kid / ATCC 27343 / NCTC 10154): gltX (Q2SSZ1; by sequence model)
- Mycoplasma mobile (strain ATCC 43663 / 163K / NCTC 11711) (Mesomycoplasma mobile): gltX (Q6KIT3; by sequence model)
- Mycoplasma mycoides subsp. mycoides SC (strain CCUG 32753 / NCTC 10114 / PG1): gltX (Q6MUA6; by sequence model)
- Mycoplasmoides gallisepticum (strain R(low / passage 15 / clone 2)) (Mycoplasma gallisepticum): gltX (Q7NAE5; by sequence model)
- Mycoplasmoides genitalium (strain ATCC 33530 / DSM 19775 / NCTC 10195 / G37) (Mycoplasma genitalium): gltX (P47700; by sequence model)
- Mycoplasmoides pneumoniae (strain ATCC 29342 / M129 / Subtype 1) (Mycoplasma pneumoniae): gltX (P75114; by sequence model)
- Mycoplasmopsis agalactiae (strain NCTC 10123 / CIP 59.7 / PG2) (Mycoplasma agalactiae): gltX (A5IZ19; by sequence model)
- Mycoplasmopsis pulmonis (strain UAB CTIP) (Mycoplasma pulmonis): gltX (P53662; by sequence model)
- Mycoplasmopsis synoviae (strain 53) (Mycoplasma synoviae): gltX (Q4A6V0; by sequence model)
- Myxococcus xanthus (strain DK1622): gltX (Q1D8Y1; by sequence model)
- Nanoarchaeum equitans (strain Kin4-M): gltX (Q74MU5; by sequence model)
- Natranaerobius thermophilus (strain ATCC BAA-1301 / DSM 18059 / JW/NM-WN-LF): gltX (B2A4B3; by sequence model)
- Natronomonas pharaonis (strain ATCC 35678 / DSM 2160 / CIP 103997 / JCM 8858 / NBRC 14720 / NCIMB 2260 / Gabara) (Halobacterium pharaonis): gltX (Q3IPL2; by sequence model)
- Neisseria gonorrhoeae (strain ATCC 700825 / FA 1090): gltX (Q5F5J8; by sequence model)
- Neisseria gonorrhoeae (strain NCCP11945): gltX (B4RPQ3; by sequence model)
- Neisseria meningitidis serogroup A / serotype 4A (strain DSM 15465 / Z2491): gltX (Q9JWT4; by sequence model)
- Neisseria meningitidis serogroup B (strain ATCC BAA-335 / MC58): gltX (Q9K1R6; by sequence model)
- Neisseria meningitidis serogroup C (strain 053442): gltX (A9LZH6; by sequence model)
- Neisseria meningitidis serogroup C / serotype 2a (strain ATCC 700532 / DSM 15464 / FAM18): gltX (A1KWM9; by sequence model)
- Nicotiana tabacum (Common tobacco): (Q43794)
- Nitratidesulfovibrio vulgaris (strain ATCC 29579 / DSM 644 / CCUG 34227 / NCIMB 8303 / VKM B-1760 / Hildenborough) (Desulfovibrio vulgaris): gltX (Q728Q1; by sequence model)
- Nitratidesulfovibrio vulgaris (strain DP4) (Desulfovibrio vulgaris): gltX (A1VBA3; by sequence model)
- Nitratiruptor sp. (strain SB155-2): gltX1 (A6Q354; by sequence model); gltX2 (A6Q5I8; by sequence model)
- Nitrobacter hamburgensis (strain DSM 10229 / NCIMB 13809 / X14): gltX (Q1QMM2; by sequence model)
- Nitrobacter winogradskyi (strain ATCC 25391 / DSM 10237 / CIP 104748 / NCIMB 11846 / Nb-255): gltX (Q3SRI7; by sequence model)
- Nitrosococcus oceani (strain ATCC 19707 / BCRC 17464 / JCM 30415 / NCIMB 11848 / C-107): gltX2 (Q3J8Y8; by sequence model); gltX1 (Q3JEF2; by sequence model)
- Nitrosomonas europaea (strain ATCC 19718 / CIP 103999 / KCTC 2705 / NBRC 14298): gltX (Q82U77; by sequence model)
- Nitrosomonas eutropha (strain DSM 101675 / C91 / Nm57): gltX (Q0AIP6; by sequence model)
- Nitrosopumilus maritimus (strain SCM1): gltX (A9A423; by sequence model)
- Nitrosospira multiformis (strain ATCC 25196 / NCIMB 11849 / C 71): gltX (Q2Y8L6; by sequence model)
- Nocardia farcinica (strain IFM 10152): gltX (Q5YRX6; by sequence model)
- Nocardioides sp. (strain ATCC BAA-499 / JS614): gltX (A1SM03; by sequence model)
- Nostoc punctiforme (strain ATCC 29133 / PCC 73102): gltX (B2IYI1; by sequence model)
- Nostoc sp. (strain PCC 7120 / SAG 25.82 / UTEX 2576): gltX (Q8YS86; by sequence model)
- Novosphingobium aromaticivorans (strain ATCC 700278 / DSM 12444 / CCUG 56034 / CIP 105152 / NBRC 16084 / F199): gltX2 (Q2G6Q3; by sequence model); gltX1 (Q2G9R1; by sequence model)
- Oceanobacillus iheyensis (strain DSM 14371 / CIP 107618 / JCM 11309 / KCTC 3954 / HTE831): gltX (Q8EU02; by sequence model)
- Oenococcus oeni (strain ATCC BAA-331 / PSU-1): gltX (Q04GX5; by sequence model)
- Oleidesulfovibrio alaskensis (strain ATCC BAA-1058 / DSM 17464 / G20) (Desulfovibrio alaskensis): gltX (Q30Y02; by sequence model)
- Onion yellows phytoplasma (strain OY-M): gltX (Q6YR76; by sequence model)
- Opitutus terrae (strain DSM 11246 / JCM 15787 / PB90-1): gltX (B1ZUV7; by sequence model)
- Orientia tsutsugamushi (strain Boryong) (Rickettsia tsutsugamushi): gltX1 (A5CD02; by sequence model); gltX2 (A5CFB7; by sequence model)
- Orientia tsutsugamushi (strain Ikeda) (Rickettsia tsutsugamushi): gltX1 (B3CRX8; by sequence model); gltX2 (B3CST4; by sequence model)
- Paenarthrobacter aurescens (strain TC1): gltX (A1R7K6; by sequence model)
- Parabacteroides distasonis (strain ATCC 8503 / DSM 20701 / CIP 104284 / JCM 5825 / NCTC 11152): gltX (A6LEA1; by sequence model)
- Paraburkholderia phymatum (strain DSM 17167 / CIP 108236 / LMG 21445 / STM815) (Burkholderia phymatum): gltX (B2JIQ8; by sequence model)
- Paraburkholderia phytofirmans (strain DSM 17436 / LMG 22146 / PsJN) (Burkholderia phytofirmans): gltX (B2SXN5; by sequence model)
- Paraburkholderia xenovorans (strain LB400): gltX (Q13X76; by sequence model)
- Paracidovorax citrulli (strain AAC00-1) (Acidovorax citrulli): gltX (A1TNB1; by sequence model)
- Paracoccus denitrificans (strain Pd 1222): gltX1 (A1B0F1; by sequence model); gltX2 (A1B8E0; by sequence model)
- Parafrankia sp. (strain EAN1pec): gltX (A8LCV4; by sequence model)
- Paramagnetospirillum magneticum (strain ATCC 700264 / AMB-1) (Magnetospirillum magneticum): gltX2 (Q2W3G8; by sequence model); gltX1 (Q2W7Y6; by sequence model)
- Parasynechococcus marenigrum (strain WH8102): gltX (Q7U581; by sequence model)
- Parvibaculum lavamentivorans (strain DS-1 / DSM 13023 / NCIMB 13966): gltX1 (A7HS42; by sequence model); gltX2 (A7HY03; by sequence model)
- Pasteurella multocida (strain Pm70): gltX (P57906; by sequence model)
- Pectobacterium atrosepticum (strain SCRI 1043 / ATCC BAA-672) (Erwinia carotovora subsp. atroseptica): gltX (Q6D206; by sequence model)
- Pediococcus pentosaceus (strain ATCC 25745 / CCUG 21536 / LMG 10740 / 183-1w): gltX (Q03E40; by sequence model)
- Pelagibacter ubique (strain HTCC1062): gltX (Q4FM56; by sequence model)
- Pelobacter propionicus (strain DSM 2379 / NBRC 103807 / OttBd1): gltX (A1AUQ6; by sequence model)
- Pelodictyon phaeoclathratiforme (strain DSM 5477 / BU-1): gltX (B4SCV6; by sequence model)
- Pelotomaculum thermopropionicum (strain DSM 13744 / JCM 10971 / SI): gltX (A5D5L8; by sequence model)
- Petrotoga mobilis (strain DSM 10674 / SJ95): gltX2 (A9BGT8; by sequence model); gltX1 (A9BJB2; by sequence model)
- Phenylobacterium zucineum (strain HLK1): gltX (B4RBX8; by sequence model)
- Phocaeicola vulgatus (strain ATCC 8482 / DSM 1447 / JCM 5826 / CCUG 4940 / NBRC 14291 / NCTC 11154) (Bacteroides vulgatus): gltX (A6L0E8; by sequence model)
- Photobacterium profundum (strain SS9): gltX (Q6LTT8; by sequence model)
- Photorhabdus laumondii subsp. laumondii (strain DSM 15139 / CIP 105565 / TT01) (Photorhabdus luminescens subsp. laumondii): gltX (Q7N6Y2; by sequence model)
- Phytoplasma australiense: gltX (B1VA59; by sequence model)
- Picosynechococcus sp. (strain ATCC 27264 / PCC 7002 / PR-6) (Agmenellum quadruplicatum): gltX (P31970; by sequence model)
- Picrophilus torridus (strain ATCC 700027 / DSM 9790 / JCM 10055 / NBRC 100828 / KAW 2/3): gltX (Q6L0N9; by sequence model)
- Polaromonas naphthalenivorans (strain CJ2): gltX (A1VL83; by sequence model)
- Polaromonas sp. (strain JS666 / ATCC BAA-500): gltX (Q12D45; by sequence model)
- Polynucleobacter asymbioticus (strain DSM 18221 / CIP 109841 / QLW-P1DMWA-1) (Polynucleobacter necessarius subsp. asymbioticus): gltX (A4SXF2; by sequence model)

Enzyme classification: EC 6.1.1.17, glutamate--tRNA ligase
Gene Ontology function: GO:0004818 glutamate-tRNA ligase activity
Cross-references: EcoCyc GLURS-RXN; MetaCyc GLURS-RXN; KEGG R05578
Rhea entry RHEA:23540. (part 2 of 3)
